# Ro 60-0175
Type: synthetic organic

Targets:
5-HT2A receptor [HTR2A] (agonist, full agonist; pKi 7.4; human; PMID 15322733)
5-HT2B receptor [HTR2B] (agonist, full agonist, selective; pKi 8.3; human; PMID 15322733)
5-HT2C receptor [HTR2C] (agonist, full agonist; pKi 7.7-8.2; human; PMID 15322733, 14709324)